Enzyme: prostaglandin-endoperoxide synthase
EC 1.14.99.1
Class: Oxidoreductases > Acting on paired donors, with incorporation or reduction of molecular oxygen > Miscellaneous
Systematic name: (5Z,8Z,11Z,14Z)-icosa-5,8,11,14-tetraenoate,hydrogen-donor:oxygen oxidoreductase
Also called: prostaglandin synthase; prostaglandin G/H synthase; (PG)H synthase; PG synthetase; prostaglandin synthetase; fatty acid cyclooxygenase; prostaglandin endoperoxide synthetase

## Reaction
arachidonate + reduced acceptor + 2 O2 = prostaglandin H2 + acceptor + H2O

## Reactions in KEGG
Prostaglandin H2 + Acceptor + H2O <=> Prostaglandin G2 + Reduced acceptor (R00073)
Arachidonate + 2 Oxygen <=> Prostaglandin G2 (R01590)
Arachidonate + Reduced acceptor + 2 Oxygen <=> Prostaglandin H2 + Acceptor + H2O (R01599)

## Substrates
arachidonate; reduced acceptor; O2

## Products
prostaglandin H2; acceptor; H2O

## Pathways
Arachidonic acid metabolism (map00590)
Metabolic pathways (map01100)

## Comment
This enzyme acts both as a dioxygenase and as a peroxidase.

## Orthologs
prostaglandin-endoperoxide synthase 1 (PTGS1, COX1, K00509): human PTGS1
prostaglandin-endoperoxide synthase 2 (PTGS2, COX2, K11987): human PTGS2

## History
EC 1.14.99.1 created 1972, modified 1990

## References
DeWitt DL and Smith WL. Primary structure of prostaglandin G/H synthase from sheep vesicular gland determined from the complementary DNA sequence. Proc Natl Acad Sci U S A 85:1412-6 (1988) PMID:3125548
Ohki S et al. Prostaglandin hydroperoxidase, an integral part of prostaglandin endoperoxide synthetase from bovine vesicular gland microsomes. J Biol Chem 254:829-36 (1979) PMID:104998
